Operon: yjcF
Species: Escherichia coli K-12 MG1655
Database: RegulonDB 14.5
Location: 4281783-4283075, reverse strand
Promoter sequences: the transcription start is the capital letter

Genes in order:
1. yjcF (b4066): pentapeptide repeat-containing protein YjcF

Transcription units:
- yjcF; activated by Nac. Weak evidence.
